# cbrB regulon

Organism: Pseudomonas aeruginosa PAO1
Source: Abasy Atlas

Activated targets (18):
- aotP (PA0892), arginine/ornithine transporter AotP: strong evidence
- aotQ (PA0889), arginine/ornithine transporter AotQ: strong evidence
- spuH (PA0304), polyamine transporter PotI: strong evidence
- spuI (PA0296), glutamine synthetase: strong evidence
- spuF (PA0302), polyamine transporter PotG: strong evidence
- spuG (PA0303), polyamine transporter PotH: strong evidence
- spuE (PA0301), polyamine transporter: strong evidence
- spuB (PA0298), glutamine synthetase: strong evidence
- spuC (PA0299), aminotransferase: strong evidence
- spuA (PA0297), glutamine amidotransferase: strong evidence
- csrA (PA0905), carbon storage regulator: strong evidence
- lip (PA2862), lactonizing lipase: strong evidence
- spuD (PA0300), polyamine transporter: strong evidence
- aotM (PA0890), arginine/ornithine transporter AotM: strong evidence
- PA4726.11, CrcZ: strong evidence
- hutU (PA5100), urocanate hydratase: strong evidence
- aotJ (PA0888), arginine/ornithine binding protein AotJ: strong evidence
- cbrB (PA4726), two-component response regulator CbrB: strong evidence

Repressed targets (1):
- pmrA (PA4776), two-component regulator system response regulator PmrA: strong evidence

Regulator gene: PA4726, two-component response regulator CbrB
